A KEGG ortholog group

Name of this ortholog: protein FAM177
KEGG ortholog K28326
Symbol: FAM177

## Genes in model organisms
Homo sapiens (human): FAM177A1, FAM177B
Drosophila melanogaster (fruit fly): CG8300
Rattus norvegicus (rat): Fam177a1
